MNXR182159: zeta-carotene desaturase

Reaction: 7,7',9,9'-tetra-cis-lycopene (MNXM1094326) + ubiquinol-10 (MNXM1108515) = ubiquinone-10 (MNXM1364539) + 7,9,9'-tri-cis-neurosporene (MNXM1370533)
Mass and charge balanced.
Compounds:
- 7,7',9,9'-tetra-cis-lycopene (MNXM1094326; chebi:62466), C40H56, charge 0, SMILES CC(C)=CCC/C(C)=C/C=C\C(C)=C/C=C/C(C)=C/C=C/C=C(C)/C=C/C=C(C)\C=C/C=C(\C)CCC=C(C)C
- ubiquinol-10 (MNXM1108515; chebi:64183), C59H92O4, charge 0, SMILES COC1=C(O)C(C)=C(C/C=C(\C)CC/C=C(\C)CC/C=C(\C)CC/C=C(\C)CC/C=C(\C)CC/C=C(\C)CC/C=C(\C)CC/C=C(\C)CC/C=C(\C)CCC=C(C)C)C(O)=C1OC
- ubiquinone-10 (MNXM1364539; chebi:46245), C59H90O4, charge 0, SMILES COC1=C(OC)C(=O)C(C/C=C(\C)CC/C=C(\C)CC/C=C(\C)CC/C=C(\C)CC/C=C(\C)CC/C=C(\C)CC/C=C(\C)CC/C=C(\C)CC/C=C(\C)CCC=C(C)C)=C(C)C1=O
- 7,9,9'-tri-cis-neurosporene (MNXM1370533; chebi:62463), C40H58, charge 0, SMILES CC(C)=CCC/C(C)=C/C=C\C(C)=C/C=C/C(C)=C/C=C/C=C(C)/C=C/C=C(/C)CC/C=C(\C)CCC=C(C)C

The same reaction in each source database:
- ModelSEED rxn37062 (zeta-carotene desaturase; 9,9'-dicis-zeta-carotene desaturase; 9,9'-dicis-zeta-corotene:quinone oxidoreductase; RXN-11357.c.metaexp.CPD-9958_UBIQUINONE-10; ZDS): Ubidecarenone + 7,9,9'-tricis-Neurosporene = 7,9,7',9'-Tetra-cis-lycopene + ubiquinol(10)
